Target: DDX41
Organism: Homo sapiens
Identifier: Q9UJV9
Protein name: Probable ATP-dependent RNA helicase DDX41

Regulation collected from pathway and interaction resources:
BTK (Tyrosine-protein kinase BTK) activates DDX41 [PhosphoSite, REACH, SIGNOR, Sparser, iPTMnet; PMID 25704810, 28625530, 28744851]
TRIM21 (E3 ubiquitin-protein ligase TRIM21) inhibits DDX41 [SIGNOR; PMID 23222971]
Phosphorylation at Tyr414 by BTK [PhosphoSite, REACH, SIGNOR, Sparser; PMID 25704810, 28625530, 28744851]
Binding partners, no direction known: ABL1 [DOMINO, SPIKE; PMID 17474147]; CRK [DOMINO, SPIKE; PMID 17474147]; FYN [DOMINO, SPIKE; PMID 17474147]; NKAP [HINT, IntAct, Lit-BM-17; PMID 33961781, 22365833]; RNPS1 [HINT, SPIKE; PMID 17353931, 25920683, 17145710]

Intercellular roles and location: intracellular